Receptor: GRID2
Organism: Homo sapiens
Protein name: Glutamate receptor ionotropic, delta-2

Ligands in cell-cell communication lists:
- L-Glutamic acid: listed by MEBOCOST, MetaLinksDB; metabolite receptor; metabolite activation; score 832; PMID 11568633
- NRXN1+CBLN1: listed by CellChatDB v2, CellPhoneDB v5; Glutamate signalling; non-protein signaling; ligand-receptor; PMID 24155668, 14612154
- CBLN1 (Cerebellin-1): listed by ConnectomeDB2025; inferred from the human pair; PMID 22117778
- CBLN2 (Cerebellin-2): listed by ConnectomeDB2025; inferred from the human pair; PMID 22117778
- FAT1 (Protocadherin Fat 1): listed by NicheNet v1; predicted
- FAT2 (Protocadherin Fat 2): listed by NicheNet v1; predicted
- L-Aspartic acid: listed by MetaLinksDB; metabolite activation; score 800